Pathway figure: O-GlcNAc Signaling: A Metabolic Link Between Diabetes and Cancer?
Paper: O-GlcNAc Signaling: A Metabolic Link Between Diabetes and Cancer?. C. Slawson, et al. Trends Biochem Sci. ;35(10):547-555. PMC2949529, Figure 2
Possible Homo sapiens genes, matched automatically to the figure's text: IRS1, PDK1, GSK3B, OGT

Caption: During prolonged insulin signaling O-GlcNAcylation of key molecules have an affect on the attenuation of the insulin signaling cascade. As with any signaling cascade, there must be a mechanism in place to down-regulate the cascade after a prolonged period of activation. O-GlcNAcylation of key molecules can achieve this via the translocation of OGT in response to insulin.A) During normal cellular conditions and early insulin mediated signaling, OGT (blue) is localized within the nucleus. Upon insulin stimulation, insulin (light green) binds the insulin receptor (IR, light blue) causing its autophosphorylation at tyrosine residues (PY, red circles). Phosphorylation of the IR recruits IRS-1 (light red) to the membrane. IRS-1 is phosphorylated at multiple tyrosine residues, resulting in its binding to the p85 regulatory subunit (brown) of PI3K. PI3K then catalyzes the production of PIP3 (light blue) at the plasma membrane. PIP3 recruits PDK-1which increases the phosphorylation of AKT at threonine-308 (PT, red circle) causing its activation. Activated AKT then phosphorylates various substrates. Phosphorylation of GSK3β results in an increase in glycogen production. Phosphorylation of FOXO results in a decrease in transcription of gluconeogenic genes. Phosphorylation of AS160 results in increased GLUT4 translocation.B) As a response to prolonged insulin signaling, a subset of OGT translocates from the nucleus to the plasma membrane and binds PIP3 through a PIP3 binding domain at its C-terminus. At the membrane, OGT is tyrosine phosphorylated by the IR leading to an increase in OGT’s activity. Active OGT can O-GlcNAcylate key molecules namely p85/p110, PDK1, AKT, and FOXO to alter insulin signaling. O-GlcNAcylation (green circles) of IRS-1 can decrease its interaction with p85, decrease its activating phosphorylation at tyrosine-608 (thereby reducing its activity), while increasing its phosphorylation at serines-632 and 635. O-GlcNAcylation of AKT, results in a decrease in its activating phosphorylation of threonine-308. This causes a decrease in phosphorylation of GSK3β, FOXO, and AS160. Decreasing phosphorylation of GSK3β results in decreased glycogen production. Decreasing phosphorylation of FOXO (along with increasing its O-GlcNAcylation) results in an increase in gluconeogenic genes. Decreasing phosphorylation of AS160 results in a decrease in GLUT4 translocation. Taken together O-GlcNAcylation of specific proteins within the insulin signaling pathway can result in a “dampening” effect of the insulin mediated signal.
